MNXR172585: 2-hydroxymuconate tautomerase

Reaction: (2E,4Z)-5-Chloro-2-hydroxypenta-2,4-dienoic acid = 5-Chloro-2-oxo-4-pentenoate
Not balanced or not checked.
Compounds:
- (2E,4Z)-5-Chloro-2-hydroxypenta-2,4-dienoic acid (MNXM1100015; sabiorkM:30616)
- 5-Chloro-2-oxo-4-pentenoate (MNXM1100018; sabiorkM:30619)
EC numbers: 5.3.2.6 (2-hydroxymuconate tautomerase)

The same reaction in each source database:
- SABIO-RK 14759: (2E,4Z)-5-Chloro-2-hydroxypenta-2,4-dienoic acid = 5-Chloro-2-oxo-4-pentenoate
